A logical model

- b1611 [cell]: level 1 if b1531 = 1 or b4396 = 1 or b4062 = 1 and not (b4401 = 1); otherwise 0
   inputs: b4062 [cell] (activates), b4396 [cell] (activates), b1531 [cell] (activates), b4401 [cell] (activates)
- b1612 [cell]: level 1 if not (b4401 = 1 or b1334 = 1); otherwise 0
   inputs: b1334 [cell] (activates), b4401 [cell] (activates)
- b1620 [cell]: level 1 if not (M_malt_b = 1); otherwise 0
   inputs: M_malt_b [b] (activates)
- b1621 [cell]: level 1 if b3418 = 1 and b3357 = 1 or b3418 = 1; otherwise 0
   inputs: b3357 [cell] (activates), b3418 [cell] (activates)
- b1622 [cell]: level 1 if not (b1620 = 1); otherwise 0
   inputs: b1620 [cell] (activates)
- b1623 [cell]: level 1 if M_ade_b = 1 or M_hxan_b = 1; otherwise 0
   inputs: M_ade_b [b] (activates), M_hxan_b [b] (activates)
- b1646 [cell]: level 1 if not (R_BIOMASS_Ecoli = 2) and not (b1334 = 1); otherwise 0
   inputs: R_BIOMASS_Ecoli [b] (activates), b1334 [cell] (activates)
- b1658 [cell]: level 1 if M_hxan_b = 1 or M_gua_b = 1; otherwise 0
   inputs: M_gua_b [b] (activates), M_hxan_b [b] (activates)
- b1676 [cell]: level 1 if not (b0080 = 1); otherwise 0
   inputs: b0080 [cell] (activates)
- b1702 [cell]: level 1 if b0080 = 1; otherwise 0
   inputs: b0080 [cell] (activates)
- b1704 [cell]: level 1 if not (b4393 = 1); otherwise 0
   inputs: b4393 [cell] (activates)
- b1732 [cell]: level 1 if not (R_BIOMASS_Ecoli = 2); otherwise 0
   inputs: R_BIOMASS_Ecoli [b] (activates)
- b1744 [cell]: level 1 if not (R_BIOMASS_Ecoli = 2) and b2741 = 1 or NRI_hi = 1 and b3202 = 1; otherwise 0
   inputs: b3202 [cell] (activates), R_BIOMASS_Ecoli [b] (activates), b2741 [cell] (activates), NRI_hi [cell] (activates)
- b1745 [cell]: level 1 if not (R_BIOMASS_Ecoli = 2) and b2741 = 1 or NRI_hi = 1 and b3202 = 1; otherwise 0
   inputs: b3202 [cell] (activates), R_BIOMASS_Ecoli [b] (activates), b2741 [cell] (activates), NRI_hi [cell] (activates)
- b1746 [cell]: level 1 if not (R_BIOMASS_Ecoli = 2) and b2741 = 1 or NRI_hi = 1 and b3202 = 1; otherwise 0
   inputs: b3202 [cell] (activates), R_BIOMASS_Ecoli [b] (activates), b2741 [cell] (activates), NRI_hi [cell] (activates)
- b1747 [cell]: level 1 if not (R_BIOMASS_Ecoli = 2) and b2741 = 1 or NRI_hi = 1 and b3202 = 1; otherwise 0
   inputs: b3202 [cell] (activates), R_BIOMASS_Ecoli [b] (activates), b2741 [cell] (activates), NRI_hi [cell] (activates)
- b1748 [cell]: level 1 if not (R_BIOMASS_Ecoli = 2) and b2741 = 1 or NRI_hi = 1 and b3202 = 1; otherwise 0
   inputs: b3202 [cell] (activates), R_BIOMASS_Ecoli [b] (activates), b2741 [cell] (activates), NRI_hi [cell] (activates)
- b1761 [cell]: level 1 if not (b1988 = 1 or M_glu__L_b = 1); otherwise 0
   inputs: M_glu__L_b [b] (activates), b1988 [cell] (activates)
- b1805 [cell]: level 1 if not (FadR2 = 1) or not (b4401 = 1); otherwise 0
   inputs: b4401 [cell] (activates), FadR2 [cell] (activates)
- b1814 [cell]: level 1 if (M_gly_b = 1 or M_leu__L_b = 1 or not (M_o2_b = 1)) and (not (b0889 = 1) or b0889 = 1 and M_leu__L_b = 1); otherwise 0
   inputs: M_gly_b [b] (activates), b0889 [cell] (activates), M_o2_b [b] (activates), M_leu__L_b [b] (activates)
- b1817 [cell]: level 1 if CRP_noLAC = 1 or not (b1594 = 1); otherwise 0
   inputs: CRP_noLAC [cell] (activates), b1594 [cell] (activates)
- b1818 [cell]: level 1 if CRP_noLAC = 1 or not (b1594 = 1); otherwise 0
   inputs: CRP_noLAC [cell] (activates), b1594 [cell] (activates)
- b1819 [cell]: level 1 if CRP_noLAC = 1 or not (b1594 = 1); otherwise 0
   inputs: CRP_noLAC [cell] (activates), b1594 [cell] (activates)
- b1827 [cell]: level 1 if not (M_2ddglcn_b = 1) and not (R_MNNH = 2) and not (R_ALTRH = 2); otherwise 0
   inputs: R_ALTRH [b] (activates), R_MNNH [b] (activates), M_2ddglcn_b [b] (activates)
- b1849 [cell]: level 1 if not (b1658 = 1); otherwise 0
   inputs: b1658 [cell] (activates)
- b1850 [cell]: otherwise 1
   inputs: b3438 [cell] (activates)
- b1851 [cell]: level 1 if not (b3438 = 1); otherwise 0
   inputs: b3438 [cell] (activates)
- b1896 [cell]: level 1 if b2741 = 1; otherwise 0
   inputs: b2741 [cell] (activates)
- b1897 [cell]: level 1 if b2741 = 1; otherwise 0
   inputs: b2741 [cell] (activates)
- b1898 [cell]: level 1 if b0064 = 1 or b0064 = 1 and b3357 = 1; otherwise 0
   inputs: b0064 [cell] (activates), b3357 [cell] (activates)
- b1899 [cell]: level 1 if b0064 = 1 or b0064 = 1 and b3357 = 1; otherwise 0
   inputs: b0064 [cell] (activates), b3357 [cell] (activates)
- b1900 [cell]: level 1 if b0064 = 1 or b0064 = 1 and b3357 = 1; otherwise 0
   inputs: b0064 [cell] (activates), b3357 [cell] (activates)
- b1901 [cell]: level 1 if b0064 = 1 or b0064 = 1 and b3357 = 1; otherwise 0
   inputs: b0064 [cell] (activates), b3357 [cell] (activates)
- b1907 [cell]: level 1 if not (b1323 = 1 and M_tyr__L_b = 1); otherwise 0
   inputs: b1323 [cell] (activates), M_tyr__L_b [b] (activates)
- b1987 [cell]: level 1 if not (M_so4_b = 1 or M_cys__L_b = 1) and b1275 = 1; otherwise 0
   inputs: b1275 [cell] (activates), M_cys__L_b [b] (activates), M_so4_b [b] (activates)
- b1988 [cell]: level 1 if NRI_low = 1 and b3202 = 1; otherwise 0
   inputs: b3202 [cell] (activates), NRI_low [cell] (activates)
- b1991 [cell]: level 1 if M_cbi_b = 1; otherwise 0
   inputs: M_cbi_b [cell] (activates)
- b1992 [cell]: level 1 if M_cbi_b = 1; otherwise 0
   inputs: M_cbi_b [cell] (activates)
- b1993 [cell]: level 1 if M_cbi_b = 1; otherwise 0
   inputs: M_cbi_b [cell] (activates)
- b2066 [cell]: level 1 if not (M_thym_b = 1 or M_csn_b = 1 or M_ura_b = 1); otherwise 0
   inputs: M_csn_b [b] (activates), M_thym_b [cell] (activates), M_ura_b [b] (activates)
- b2087 [cell]: level 1 if not (M_galt_b = 1); otherwise 0
   inputs: M_galt_b [b] (activates)
- b2090 [cell]: level 1 if not (M_galt_b = 1); otherwise 0
   inputs: M_galt_b [b] (activates)
- b2091 [cell]: level 1 if not (b2087 = 1) or not (b2090 = 1); otherwise 0
   inputs: b2090 [cell] (activates), b2087 [cell] (activates)
- b2092 [cell]: level 1 if not (b2087 = 1) or not (b2090 = 1); otherwise 0
   inputs: b2090 [cell] (activates), b2087 [cell] (activates)
- b2093 [cell]: level 1 if not (b2087 = 1) or not (b2090 = 1); otherwise 0
   inputs: b2090 [cell] (activates), b2087 [cell] (activates)
- b2094 [cell]: level 1 if not (b2087 = 1) or not (b2090 = 1); otherwise 0
   inputs: b2090 [cell] (activates), b2087 [cell] (activates)
- b2095 [cell]: level 1 if not (b2087 = 1) or not (b2090 = 1); otherwise 0
   inputs: b2090 [cell] (activates), b2087 [cell] (activates)
- b2096 [cell]: level 1 if not (b2087 = 1) or not (b2090 = 1); otherwise 0
   inputs: b2090 [cell] (activates), b2087 [cell] (activates)
- b2097 [cell]: level 1 if M_pyr_b = 1 or M_lac__D_b = 1 and not (M_glc__D_b = 1); otherwise 0
   inputs: M_glc__D_b [b] (activates), M_lac__D_b [b] (activates), M_pyr_b [b] (activates)
- b2143 [cell]: level 1 if b3357 = 1 and not (b3934 = 1); otherwise 0
   inputs: b3934 [cell] (activates), b3357 [cell] (activates)
- b2148 [cell]: level 1 if b3357 = 1 and not (b2151 = 1); otherwise 0
   inputs: b3357 [cell] (activates), b2151 [cell] (activates)
- b2149 [cell]: level 1 if b3357 = 1 and not (b2151 = 1); otherwise 0
   inputs: b3357 [cell] (activates), b2151 [cell] (activates)
- b2150 [cell]: level 1 if b3357 = 1 and not (b2151 = 1); otherwise 0
   inputs: b3357 [cell] (activates), b2151 [cell] (activates)
- b2151 [cell]: level 1 if not (M_lcts_b = 1) or not (M_gal_b = 1); otherwise 0
   inputs: M_lcts_b [b] (activates), M_gal_b [b] (activates)
- b2167 [cell]: level 1 if not (b0080 = 1); otherwise 0
   inputs: b0080 [cell] (activates)
- b2168 [cell]: level 1 if not (b0080 = 1); otherwise 0
   inputs: b0080 [cell] (activates)
- b2169 [cell]: level 1 if not (b0080 = 1); otherwise 0
   inputs: b0080 [cell] (activates)
- b2210 [cell]: level 1 if not (b4401 = 1); otherwise 0
   inputs: b4401 [cell] (activates)
- b2219 [cell]: level 1 if M_acac_b = 1; otherwise 0
   inputs: M_acac_b [b] (activates)
- b2220 [cell]: level 1 if b2219 = 1; otherwise 0
   inputs: b2219 [cell] (activates)
- b2221 [cell]: level 1 if b2220 = 1; otherwise 0
   inputs: b2220 [cell] (activates)
- b2222 [cell]: level 1 if b2220 = 1; otherwise 0
   inputs: b2220 [cell] (activates)
- b2223 [cell]: level 1 if b2220 = 1; otherwise 0
   inputs: b2220 [cell] (activates)
- b2224 [cell]: level 1 if b2220 = 1; otherwise 0
   inputs: b2220 [cell] (activates)
- b2232 [cell]: level 1 if M_o2_b = 1 and b3357 = 1; otherwise 0
   inputs: b3357 [cell] (activates), M_o2_b [b] (activates)
- b2234 [cell]: level 1 if not (b4401 = 1); otherwise 0
   inputs: b4401 [cell] (activates)
- b2235 [cell]: level 1 if not (b4401 = 1); otherwise 0
   inputs: b4401 [cell] (activates)
- b2239 [cell]: level 1 if (not (b3423 = 1) or b1334 = 1) and b3357 = 1; otherwise 0
   inputs: b3423 [cell] (activates), b1334 [cell] (activates), b3357 [cell] (activates)
- b2240 [cell]: level 1 if not (b3423 = 1) and b3357 = 1; otherwise 0
   inputs: b3423 [cell] (activates), b3357 [cell] (activates)
- b2241 [cell]: level 1 if CRP_noRIB = 1 and (b1334 = 1 or b4401 = 1) and not (b3423 = 1); otherwise 0
   inputs: CRP_noRIB [cell] (activates), b1334 [cell] (activates), b3423 [cell] (activates), b4401 [cell] (activates)
- b2242 [cell]: level 1 if CRP_noRIB = 1 and (b1334 = 1 or b4401 = 1) and not (b3423 = 1); otherwise 0
   inputs: CRP_noRIB [cell] (activates), b1334 [cell] (activates), b3423 [cell] (activates), b4401 [cell] (activates)
- b2243 [cell]: level 1 if CRP_noRIB = 1 and (b1334 = 1 or b4401 = 1) and not (b3423 = 1); otherwise 0
   inputs: CRP_noRIB [cell] (activates), b1334 [cell] (activates), b3423 [cell] (activates), b4401 [cell] (activates)
- b2276 [cell]: level 1 if not (b4401 = 1 or b1334 = 1) or b1221 = 1; otherwise 0
   inputs: b1334 [cell] (activates), b1221 [cell] (activates), b4401 [cell] (activates)
- b2277 [cell]: level 1 if not (b4401 = 1 or b1334 = 1) or b1221 = 1; otherwise 0
   inputs: b1334 [cell] (activates), b1221 [cell] (activates), b4401 [cell] (activates)
- b2278 [cell]: level 1 if not (b4401 = 1 or b1334 = 1) or b1221 = 1; otherwise 0
   inputs: b1334 [cell] (activates), b1221 [cell] (activates), b4401 [cell] (activates)
- b2279 [cell]: level 1 if not (b4401 = 1 or b1334 = 1) or b1221 = 1; otherwise 0
   inputs: b1334 [cell] (activates), b1221 [cell] (activates), b4401 [cell] (activates)
- b2280 [cell]: level 1 if not (b4401 = 1 or b1334 = 1) or b1221 = 1; otherwise 0
   inputs: b1334 [cell] (activates), b1221 [cell] (activates), b4401 [cell] (activates)
- b2281 [cell]: level 1 if not (b4401 = 1 or b1334 = 1) or b1221 = 1; otherwise 0
   inputs: b1334 [cell] (activates), b1221 [cell] (activates), b4401 [cell] (activates)
- b2282 [cell]: level 1 if not (b4401 = 1 or b1334 = 1) or b1221 = 1; otherwise 0
   inputs: b1334 [cell] (activates), b1221 [cell] (activates), b4401 [cell] (activates)
- b2283 [cell]: level 1 if not (b4401 = 1 or b1334 = 1) or b1221 = 1; otherwise 0
   inputs: b1334 [cell] (activates), b1221 [cell] (activates), b4401 [cell] (activates)
- b2284 [cell]: level 1 if not (b4401 = 1 or b1334 = 1) or b1221 = 1; otherwise 0
   inputs: b1334 [cell] (activates), b1221 [cell] (activates), b4401 [cell] (activates)
- b2285 [cell]: level 1 if not (b4401 = 1 or b1334 = 1) or b1221 = 1; otherwise 0
   inputs: b1334 [cell] (activates), b1221 [cell] (activates), b4401 [cell] (activates)
- b2286 [cell]: level 1 if not (b4401 = 1 or b1334 = 1) or b1221 = 1; otherwise 0
   inputs: b1334 [cell] (activates), b1221 [cell] (activates), b4401 [cell] (activates)
- b2287 [cell]: level 1 if not (b4401 = 1 or b1334 = 1) or b1221 = 1; otherwise 0
   inputs: b1334 [cell] (activates), b1221 [cell] (activates), b4401 [cell] (activates)
- b2288 [cell]: level 1 if not (b4401 = 1 or b1334 = 1) or b1221 = 1; otherwise 0
   inputs: b1334 [cell] (activates), b1221 [cell] (activates), b4401 [cell] (activates)
- b2306 [cell]: level 1 if not (M_lys__L_b = 1); otherwise 0
   inputs: M_lys__L_b [b] (activates)
- b2307 [cell]: level 1 if not (M_lys__L_b = 1); otherwise 0
   inputs: M_lys__L_b [b] (activates)
- b2308 [cell]: level 1 if not (M_lys__L_b = 1); otherwise 0
   inputs: M_lys__L_b [b] (activates)
- b2309 [cell]: level 1 if not (M_lys__L_b = 1); otherwise 0
   inputs: M_lys__L_b [b] (activates)
- b2310 [cell]: level 1 if not (M_lys__L_b = 1); otherwise 0
   inputs: M_lys__L_b [b] (activates)
- b2311 [cell]: level 1 if not (b1658 = 1); otherwise 0
   inputs: b1658 [cell] (activates)
- b2312 [cell]: level 1 if not (b1658 = 1); otherwise 0
   inputs: b1658 [cell] (activates)
- b2323 [cell]: level 1 if not (Stringent = 1) or b3912 = 1 or b2573 = 1 or FadR2 = 1; otherwise 0
   inputs: b2573 [cell] (activates), b3912 [cell] (activates), Stringent [env] (activates), FadR2 [cell] (activates)
- b2344 [cell]: level 1 if not (b3357 = 1 or b1187 = 1 or b3405 = 1); otherwise 0
   inputs: b3357 [cell] (activates), b3405 [cell] (activates), b1187 [cell] (activates)
- b2364 [cell]: level 1 if M_ser__D_b = 1; otherwise 0
   inputs: M_ser__D_b [b] (activates)
- b2366 [cell]: level 1 if b3357 = 1 and b2364 = 1 or b2364 = 1; otherwise 0
   inputs: b2364 [cell] (activates), b3357 [cell] (activates)
- b2393 [cell]: level 1 if b3357 = 1 or not (b3934 = 1); otherwise 0
   inputs: b3934 [cell] (activates), b3357 [cell] (activates)
- b2405 [cell]: level 1 if M_xtsn_b = 1; otherwise 0
   inputs: M_xtsn_b [b] (activates)
- b2406 [cell]: level 1 if b2405 = 1; otherwise 0
   inputs: b2405 [cell] (activates)
- b2407 [cell]: level 1 if b2405 = 1; otherwise 0
   inputs: b2405 [cell] (activates)
- b2413 [cell]: level 1 if b1275 = 1; otherwise 0
   inputs: b1275 [cell] (activates)
- b2414 [cell]: level 1 if b1275 = 1; otherwise 0
   inputs: b1275 [cell] (activates)
- b2421 [cell]: level 1 if b1275 = 1; otherwise 0
   inputs: b1275 [cell] (activates)
- b2422 [cell]: level 1 if b1275 = 1; otherwise 0
   inputs: b1275 [cell] (activates)
- b2423 [cell]: level 1 if b1275 = 1; otherwise 0
   inputs: b1275 [cell] (activates)
- b2424 [cell]: level 1 if b1275 = 1; otherwise 0
   inputs: b1275 [cell] (activates)
- b2425 [cell]: level 1 if b1275 = 1; otherwise 0
   inputs: b1275 [cell] (activates)
- b2476 [cell]: level 1 if not (b1658 = 1); otherwise 0
   inputs: b1658 [cell] (activates)
- b2479 [cell]: level 1 if not (M_gly_b = 1); otherwise 0
   inputs: M_gly_b [b] (activates)
- b2492 [cell]: level 1 if b4401 = 1 or b1334 = 1 and (b3357 = 1 or not (b1221 = 1)); otherwise 0
   inputs: b1221 [cell] (activates), b1334 [cell] (activates), b3357 [cell] (activates), b4401 [cell] (activates)
- b2499 [cell]: level 1 if not (b1658 = 1); otherwise 0
   inputs: b1658 [cell] (activates)
- b2500 [cell]: level 1 if not (b1658 = 1); otherwise 0
   inputs: b1658 [cell] (activates)
- b2507 [cell]: level 1 if not (b1658 = 1 and b3357 = 1); otherwise 0
   inputs: b1658 [cell] (activates), b3357 [cell] (activates)
- b2508 [cell]: level 1 if not (b1658 = 1 and b3357 = 1); otherwise 0
   inputs: b1658 [cell] (activates), b3357 [cell] (activates)
- b2537 [cell]: level 1 if M_pppn_b = 1; otherwise 0
   inputs: M_pppn_b [b] (activates)
- b2538 [cell]: level 1 if b2537 = 1 and not (LBMedia = 1); otherwise 0
   inputs: LBMedia [env] (activates), b2537 [cell] (activates)
- b2539 [cell]: level 1 if b2537 = 1 and not (LBMedia = 1); otherwise 0
   inputs: LBMedia [env] (activates), b2537 [cell] (activates)
- b2540 [cell]: level 1 if b2537 = 1 and not (LBMedia = 1); otherwise 0
   inputs: LBMedia [env] (activates), b2537 [cell] (activates)
- b2541 [cell]: level 1 if b2537 = 1 and not (LBMedia = 1); otherwise 0
   inputs: LBMedia [env] (activates), b2537 [cell] (activates)
- b2542 [cell]: level 1 if b2537 = 1 and not (LBMedia = 1); otherwise 0
   inputs: LBMedia [env] (activates), b2537 [cell] (activates)
- b2551 [cell]: level 1 if not (M_gly_b = 1) or b3828 = 1 or not (b1658 = 1); otherwise 0
   inputs: b1658 [cell] (activates), b3828 [cell] (activates), M_gly_b [b] (activates)
- b2553 [cell]: level 1 if b0889 = 1; otherwise 0
   inputs: b0889 [cell] (activates)
- b2557 [cell]: level 1 if not (b1658 = 1); otherwise 0
   inputs: b1658 [cell] (activates)
- b2564 [cell]: level 1 if b2573 = 1; otherwise 0
   inputs: b2573 [cell] (activates)
- b2573 [cell]: level 1 if heat_shock = 1; otherwise 0
   inputs: heat_shock [env] (activates)
- b2574 [cell]: level 1 if not (b4390 = 1); otherwise 0
   inputs: b4390 [cell] (activates)
- b2599 [cell]: level 1 if apply(); otherwise 0
   inputs: M_phe__L_b [b] (activates)
- b2600 [cell]: level 1 if not ((M_phe__L_b = 2 or M_tyr__L_b = 1) and b1323 = 1); otherwise 0
   inputs: b1323 [cell] (activates), M_tyr__L_b [b] (activates), M_phe__L_b [b] (activates)
- b2601 [cell]: level 1 if not ((M_phe__L_b = 2 or M_tyr__L_b = 1) and b1323 = 1); otherwise 0
   inputs: b1323 [cell] (activates), M_tyr__L_b [b] (activates), M_phe__L_b [b] (activates)
- b2702 [cell]: level 1 if not (b2707 = 1) and CRP_noGL = 1; otherwise 0
   inputs: CRP_noGL [cell] (activates), b2707 [cell] (activates)
- b2703 [cell]: level 1 if not (b2707 = 1) and CRP_noGL = 1; otherwise 0
   inputs: CRP_noGL [cell] (activates), b2707 [cell] (activates)
- b2704 [cell]: level 1 if not (b2707 = 1) and CRP_noGL = 1; otherwise 0
   inputs: CRP_noGL [cell] (activates), b2707 [cell] (activates)
- b2705 [cell]: level 1 if b2706 = 1 and not (b2707 = 1) and CRP_noGL = 1; otherwise 0
   inputs: CRP_noGL [cell] (activates), b2706 [cell] (activates), b2707 [cell] (activates)
- b2707 [cell]: level 1 if not (M_sbt__D_b = 1); otherwise 0
   inputs: M_sbt__D_b [b] (activates)
- b2719 [cell]: level 1 if b2731 = 1 and b3202 = 1 and not (M_o2_b = 1); otherwise 0
   inputs: b3202 [cell] (activates), b2731 [cell] (activates), M_o2_b [b] (activates)
- b2720 [cell]: level 1 if b2731 = 1 and b3202 = 1 and not (M_o2_b = 1); otherwise 0
   inputs: b3202 [cell] (activates), b2731 [cell] (activates), M_o2_b [b] (activates)
- b2721 [cell]: level 1 if b2731 = 1 and b3202 = 1 and not (M_o2_b = 1); otherwise 0
   inputs: b3202 [cell] (activates), b2731 [cell] (activates), M_o2_b [b] (activates)
- b2722 [cell]: level 1 if b2731 = 1 and b3202 = 1 and not (M_o2_b = 1); otherwise 0
   inputs: b3202 [cell] (activates), b2731 [cell] (activates), M_o2_b [b] (activates)
- b2723 [cell]: level 1 if b2731 = 1 and b3202 = 1 and not (M_o2_b = 1); otherwise 0
   inputs: b3202 [cell] (activates), b2731 [cell] (activates), M_o2_b [b] (activates)
- b2724 [cell]: level 1 if b2731 = 1 and b3202 = 1 and not (M_o2_b = 1); otherwise 0
   inputs: b3202 [cell] (activates), b2731 [cell] (activates), M_o2_b [b] (activates)
- b2731 [cell]: level 1 if not (M_o2_b = 1) and not (M_no3_b = 1) and not (M_no2_b = 1) and not (M_tmao_b = 1) and not (M_dmso_b = 1) and M_for_b = 1; otherwise 0
   inputs: M_tmao_b [b] (activates), M_dmso_b [b] (activates), M_no3_b [b] (activates), M_o2_b [b] (activates), M_for_b [b] (activates), M_no2_b [b] (activates)
- b2741 [cell]: level 1 if not (R_BIOMASS_Ecoli = 2); otherwise 0
   inputs: R_BIOMASS_Ecoli [b] (activates)
- b2750 [cell]: level 1 if b1275 = 1; otherwise 0
   inputs: b1275 [cell] (activates)
- b2751 [cell]: level 1 if b1275 = 1; otherwise 0
   inputs: b1275 [cell] (activates)
- b2752 [cell]: level 1 if b1275 = 1; otherwise 0
   inputs: b1275 [cell] (activates)
- b2762 [cell]: level 1 if b1275 = 1; otherwise 0
   inputs: b1275 [cell] (activates)
- b2763 [cell]: level 1 if b1275 = 1; otherwise 0
   inputs: b1275 [cell] (activates)
- b2764 [cell]: level 1 if b1275 = 1; otherwise 0
   inputs: b1275 [cell] (activates)
- b2787 [cell]: level 1 if b0162 = 1; otherwise 0
   inputs: b0162 [cell] (activates)
- b2796 [cell]: level 1 if b3357 = 1 or not (b0889 = 1) and M_leu__L_b = 1 and b3357 = 1; otherwise 0
   inputs: b3357 [cell] (activates), M_leu__L_b [b] (activates), b0889 [cell] (activates)
- b2799 [cell]: level 1 if (b2805 = 1 or M_rmn_b = 1) and not (M_o2_b = 1) and b3357 = 1 or (b2805 = 1 or M_rmn_b = 1) and not (M_o2_b = 1); otherwise 0
   inputs: M_rmn_b [b] (activates), b2805 [cell] (activates), b3357 [cell] (activates), M_o2_b [b] (activates)
- b2800 [cell]: level 1 if b2805 = 1 and b3357 = 1 or b2805 = 1; otherwise 0
   inputs: b2805 [cell] (activates), b3357 [cell] (activates)
- b2801 [cell]: level 1 if b2805 = 1 and b3357 = 1 or b2805 = 1; otherwise 0
   inputs: b2805 [cell] (activates), b3357 [cell] (activates)
- b2802 [cell]: level 1 if b2805 = 1 and b3357 = 1 or b2805 = 1; otherwise 0
   inputs: b2805 [cell] (activates), b3357 [cell] (activates)
- b2803 [cell]: level 1 if b2805 = 1 and b3357 = 1 or b2805 = 1; otherwise 0
   inputs: b2805 [cell] (activates), b3357 [cell] (activates)
- b2805 [cell]: level 1 if M_fuc__L_b = 1; otherwise 0
   inputs: M_fuc__L_b [b] (activates)
- b2808 [cell]: level 1 if not (b2479 = 1); otherwise 0
   inputs: b2479 [cell] (activates)
- b2818 [cell]: level 1 if not (b3237 = 1); otherwise 0
   inputs: b3237 [cell] (activates)
- b2837 [cell]: level 1 if not (M_lcts_b = 1) or not (M_gal_b = 1); otherwise 0
   inputs: M_lcts_b [b] (activates), M_gal_b [b] (activates)
- b2838 [cell]: level 1 if b2839 = 1 and not (M_lys__L_b = 1); otherwise 0
   inputs: M_lys__L_b [b] (activates), b2839 [cell] (activates)
- b2839 [cell]: level 1 if not (M_lys__L_b = 1); otherwise 0
   inputs: M_lys__L_b [b] (activates)
- b2841 [cell]: level 1 if b3357 = 1; otherwise 0
   inputs: b3357 [cell] (activates)
- b2903 [cell]: level 1 if b3261 = 1 and not (b0113 = 1) and (not (b2479 = 1) and b2808 = 1 or b0889 = 1 or not (b1658 = 1)); otherwise 0
   inputs: b3261 [cell] (activates), b0889 [cell] (activates), b1658 [cell] (activates), b2808 [cell] (activates), b0113 [cell] (activates), b2479 [cell] (activates)
- b2904 [cell]: level 1 if b3261 = 1 and not (b0113 = 1) and (not (b2479 = 1) and b2808 = 1 or b0889 = 1 or not (b1658 = 1)); otherwise 0
   inputs: b3261 [cell] (activates), b0889 [cell] (activates), b1658 [cell] (activates), b2808 [cell] (activates), b0113 [cell] (activates), b2479 [cell] (activates)
- b2905 [cell]: level 1 if b3261 = 1 and not (b0113 = 1) and (not (b2479 = 1) and b2808 = 1 or b0889 = 1 or not (b1658 = 1)); otherwise 0
   inputs: b3261 [cell] (activates), b0889 [cell] (activates), b1658 [cell] (activates), b2808 [cell] (activates), b0113 [cell] (activates), b2479 [cell] (activates)
- b2927 [cell]: level 1 if b3357 = 1; otherwise 0
   inputs: b3357 [cell] (activates)
- b2938 [cell]: level 1 if not (b1658 = 1); otherwise 0
   inputs: b1658 [cell] (activates)
- b2943 [cell]: level 1 if (not (b2837 = 1) or b2151 = 1) and (b3357 = 1 or not (b3357 = 1)); otherwise 0
   inputs: b3357 [cell] (activates), b2837 [cell] (activates), b2151 [cell] (activates)
- b2957 [cell]: level 1 if b1334 = 1 and b3357 = 1; otherwise 0
   inputs: b1334 [cell] (activates), b3357 [cell] (activates)
- b2964 [cell]: level 1 if b3357 = 1 or not (b3934 = 1) or not (b0840 = 1); otherwise 0
   inputs: b3934 [cell] (activates), b0840 [cell] (activates), b3357 [cell] (activates)
- b2965 [cell]: level 1 if not (b3357 = 1); otherwise 0
   inputs: b3357 [cell] (activates)
- b2975 [cell]: level 1 if not (b4401 = 1) and b2980 = 1; otherwise 0
   inputs: b2980 [cell] (activates), b4401 [cell] (activates)
- b2976 [cell]: level 1 if not (b4401 = 1) and b2980 = 1; otherwise 0
   inputs: b2980 [cell] (activates), b4401 [cell] (activates)
- b2980 [cell]: level 1 if M_ac_b = 1 or M_glyclt_b = 1; otherwise 0
   inputs: M_ac_b [b] (activates), M_glyclt_b [b] (activates)
- b2987 [cell]: level 1 if not (b0399 = 1); otherwise 0
   inputs: b0399 [cell] (activates)
- b2994 [cell]: level 1 if b2731 = 1 and b3202 = 1 and not (M_o2_b = 1); otherwise 0
   inputs: b3202 [cell] (activates), b2731 [cell] (activates), M_o2_b [b] (activates)
- b2997 [cell]: level 1 if b2731 = 1 and b3202 = 1 and not (M_o2_b = 1); otherwise 0
   inputs: b3202 [cell] (activates), b2731 [cell] (activates), M_o2_b [b] (activates)
- b3008 [cell]: level 1 if not (b3938 = 1); otherwise 0
   inputs: b3938 [cell] (activates)
- b3061 [cell]: level 1 if not (M_o2_b = 1) and M_tartr__L_b = 1; otherwise 0
   inputs: M_tartr__L_b [b] (activates), M_o2_b [b] (activates)
- b3062 [cell]: level 1 if not (M_o2_b = 1) and M_tartr__L_b = 1; otherwise 0
   inputs: M_tartr__L_b [b] (activates), M_o2_b [b] (activates)
- b3091 [cell]: level 1 if not (b3094 = 1); otherwise 0
   inputs: b3094 [cell] (activates)
- b3092 [cell]: level 1 if not (b3094 = 1); otherwise 0
   inputs: b3094 [cell] (activates)
- b3093 [cell]: level 1 if not (b3094 = 1); otherwise 0
   inputs: b3094 [cell] (activates)
- b3094 [cell]: level 1 if not (R_GUI1 = 2) and not (R_GUI2 = 2) and not (R_MANAO = 2) and not (R_TAGURr = 2) and not (R_GUI1 = 0) and not (R_GUI2 = 0) and not (R_MANAO = 0) and not (R_TAGURr = 0); otherwise 0
   inputs: R_TAGURr [b] (activates), R_MANAO [b] (activates), R_GUI2 [b] (activates), R_GUI1 [b] (activates)
- b3111 [cell]: level 1 if b3357 = 1 or not (M_o2_b = 1); otherwise 0
   inputs: b3357 [cell] (activates), M_o2_b [b] (activates)
- b3112 [cell]: level 1 if b3357 = 1 or not (M_o2_b = 1); otherwise 0
   inputs: b3357 [cell] (activates), M_o2_b [b] (activates)
- b3114 [cell]: level 1 if b3357 = 1 or b1334 = 1 or b2839 = 1 or b3118 = 1 or not (b3119 = 1); otherwise 0
   inputs: b3119 [cell] (activates), b1334 [cell] (activates), b3118 [cell] (activates), b3357 [cell] (activates), b2839 [cell] (activates)
- b3115 [cell]: level 1 if b3357 = 1 or b1334 = 1 or b2839 = 1 or b3118 = 1 or not (b3119 = 1); otherwise 0
   inputs: b3119 [cell] (activates), b1334 [cell] (activates), b3118 [cell] (activates), b3357 [cell] (activates), b2839 [cell] (activates)
- b3116 [cell]: level 1 if b3357 = 1 or b1334 = 1 or b2839 = 1 or b3118 = 1 or not (b3119 = 1); otherwise 0
   inputs: b3119 [cell] (activates), b1334 [cell] (activates), b3118 [cell] (activates), b3357 [cell] (activates), b2839 [cell] (activates)
- b3117 [cell]: level 1 if b3357 = 1 or b1334 = 1 or b2839 = 1 or b3118 = 1 or not (b3119 = 1); otherwise 0
   inputs: b3119 [cell] (activates), b1334 [cell] (activates), b3118 [cell] (activates), b3357 [cell] (activates), b2839 [cell] (activates)
- b3118 [cell]: level 1 if M_thr__L_b = 1 and M_ser__L_b = 1 and M_val__L_b = 1 and M_ile__L_b = 1 and not (M_o2_b = 1); otherwise 0
   inputs: M_thr__L_b [b] (activates), M_ile__L_b [b] (activates), M_val__L_b [b] (activates), M_ser__L_b [b] (activates), M_o2_b [b] (activates)
- b3119 [cell]: level 1 if M_thr__L_b = 1 and M_ser__L_b = 1 and M_val__L_b = 1 and M_ile__L_b = 1 and not (M_o2_b = 1); otherwise 0
   inputs: M_thr__L_b [b] (activates), M_ile__L_b [b] (activates), M_val__L_b [b] (activates), M_ser__L_b [b] (activates), M_o2_b [b] (activates)
- b3124 [cell]: level 1 if b0162 = 1; otherwise 0
   inputs: b0162 [cell] (activates)
- b3125 [cell]: level 1 if b0162 = 1; otherwise 0
   inputs: b0162 [cell] (activates)
- b3126 [cell]: level 1 if b0162 = 1; otherwise 0
   inputs: b0162 [cell] (activates)
- b3128 [cell]: level 1 if b0162 = 1; otherwise 0
   inputs: b0162 [cell] (activates)
- b3161 [cell]: level 1 if not (b4393 = 1) or b1323 = 1 and (M_phe__L_b = 1 or M_phe__L_b = 2 or M_tyr__L_b = 1); otherwise 0
   inputs: b1323 [cell] (activates), b4393 [cell] (activates), M_tyr__L_b [b] (activates), M_phe__L_b [b] (activates)
- b3212 [cell]: level 1 if b0889 = 1 and not (M_leu__L_b = 1) or not (NRI_hi = 1 and (M_glu__L_b = 1 or M_arg__L_b = 1 or M_asp__L_b = 1 or M_his__L_b = 1 or M_pro__L_b = 1)); otherwise 0
   inputs: M_pro__L_b [b] (activates), b0889 [cell] (activates), M_glu__L_b [b] (activates), M_arg__L_b [b] (activates), M_leu__L_b [b] (activates), NRI_hi [cell] (activates), M_asp__L_b [b] (activates), M_his__L_b [b] (activates)
- b3213 [cell]: level 1 if b0889 = 1 and not (M_leu__L_b = 1) or not (NRI_hi = 1 and (M_glu__L_b = 1 or M_arg__L_b = 1 or M_asp__L_b = 1 or M_his__L_b = 1 or M_pro__L_b = 1)); otherwise 0
   inputs: M_pro__L_b [b] (activates), b0889 [cell] (activates), M_glu__L_b [b] (activates), M_arg__L_b [b] (activates), M_leu__L_b [b] (activates), NRI_hi [cell] (activates), M_asp__L_b [b] (activates), M_his__L_b [b] (activates)
- b3236 [cell]: level 1 if not (b4401 = 1); otherwise 0
   inputs: b4401 [cell] (activates)
- b3237 [cell]: level 1 if M_arg__L_b = 1; otherwise 0
   inputs: M_arg__L_b [b] (activates)
- b3261 [cell]: level 1 if R_BIOMASS_Ecoli = 2; otherwise 0
   inputs: R_BIOMASS_Ecoli [b] (activates)
- b3359 [cell]: level 1 if not (b3237 = 1); otherwise 0
   inputs: b3237 [cell] (activates)

This is covert2004 (SBML model, repository kthuillier/regulated-metabolic-models). (part 3 of 4)